A compound

## Properties
Formula: C17H14O4
Exact mass: 282.0892
Mol weight: 282.2907

This compound is 7-Hydroxy-3-(4-methoxyphenyl)-4-methylcoumarin.
KEGG compound C15052
Also called: 7-Hydroxy-3-(4-methoxyphenyl)-4-methyl-2H-1-benzopyran-2-one

## Cross-references
PubChem: 17396049
ChEBI: 79572
NIKKAJI: J2.791.773I
